Organism: Homo sapiens

Components:
MAP3K7 (Mitogen-activated protein kinase kinase kinase 7, UniProt O43318)
TAB1 (TGF-beta-activated kinase 1 and MAP3K7-binding protein 1, UniProt Q15750)
TAB3 (TGF-beta-activated kinase 1 and MAP3K7-binding protein 3, UniProt Q8N5C8)

EC: 2.7.11.25
Rhea reactions: RHEA:17989, RHEA:46608
Reactome: R-HSA-8947970
PDB structures: 5J9L, 5J8I, 5J7S, 5JH6, 5GJG, 5GJF, 5E7R, 5JK3, 8GW3, 5V5N, 7NTH, 7NTI, 4L3P, 4L53, 4O91, 5JGB, 5JGA, 4L52, 5JGD
hu.MAP: huMAP3_01078.1
Evidence: physical interaction evidence used in manual assertion (ECO:0000353); intact:EBI-15957752
References: PMID 17158449, PMID 16289117, PMID 33469458, PMID 11460167, PMID 22158122

Complex: TAK1-TAB complex, TAB3 variant
Complex Portal accession: CPX-25730
Also called: TRIKA2 complex; TAK1 complex; TAB3-TAK1-TAB1 complex

Serine/threonine kinase complex that activates nuclear factor-kappa B and mitogen-activated protein kinase (MAPK) pathways in response to various signals, such as cytokines and chemokines, and regulates inflammasomes.

Properties: TAB1 is an adaptor protein that is constitutively bound to the N-terminal kinase domain of MAP3K7/TAK1, even in the absence of stimulation.TAK1 and TAB1 interact via a binding pocket on the catalytic domain of TAK1 TAB2/3 are only able to bind to the C terminus of TAK1 after stimulation. The complex is heavily and dynamically modulated by different post-translational modifications, including phosphorylation, ubiquitination, methylation, acylation, O-linked beta-N-acetylglucosaminylation, and sumoylation, which play important roles in regulating the activity, stability, as well as assembly of TAK1-TAB complex

Gene Ontology: MAP kinase kinase kinase activity (GO:0004709); serine/threonine protein kinase complex (GO:1902554); canonical NF-kappaB signal transduction (GO:0007249); regulation of MAPK cascade (GO:0043408)